Arsenic (part 36 of 41)
Homo sapiens, Comparative Toxicogenomics Database, MeSH D001151

- [sodium arsenite results in increased abundance of Arsenic] which results in increased expression of UBE2M mRNA (PMID 39836092)
- [[sodium arsenite results in increased abundance of Arsenic] co-treated with [manganese chloride results in increased abundance of Manganese]] results in increased expression of UBE2O mRNA (PMID 39836092)
- [sodium arsenite results in increased abundance of Arsenic] which results in increased expression of UBE2Q1 mRNA (PMID 39836092)
- [[sodium arsenite results in increased abundance of Arsenic] co-treated with [manganese chloride results in increased abundance of Manganese]] results in increased expression of UBE2S mRNA (PMID 39836092)
- [sodium arsenite results in increased abundance of Arsenic] which results in increased expression of UBE2S mRNA (PMID 39836092)
- [[sodium arsenite results in increased abundance of Arsenic] co-treated with [manganese chloride results in increased abundance of Manganese]] results in increased expression of UBE3A mRNA (PMID 39836092)
- [sodium arsenite results in increased abundance of Arsenic] which results in increased expression of UBE3A mRNA (PMID 39836092)
- [[sodium arsenite results in increased abundance of Arsenic] co-treated with [manganese chloride results in increased abundance of Manganese]] results in increased expression of UBIAD1 mRNA (PMID 39836092)
- [sodium arsenite results in increased abundance of Arsenic] which results in increased expression of UBIAD1 mRNA (PMID 39836092)
- [sodium arsenite results in increased abundance of Arsenic] which results in increased expression of UBL3 mRNA (PMID 39836092)
- [sodium arsenate results in increased abundance of Arsenic] which results in increased expression of UBN1 mRNA (PMID 32525701)
- [sodium arsenite results in increased abundance of Arsenic] which results in decreased expression of UBN2 mRNA (PMID 39836092)
- [[sodium arsenite results in increased abundance of Arsenic] co-treated with [manganese chloride results in increased abundance of Manganese]] results in increased expression of UBQLN1 mRNA (PMID 39836092)
- [sodium arsenite results in increased abundance of Arsenic] which results in increased expression of UBQLN1 mRNA (PMID 39836092)
- [sodium arsenite results in increased abundance of Arsenic] which results in increased expression of UBR2 mRNA (PMID 39836092)
- [[sodium arsenite results in increased abundance of Arsenic] co-treated with [manganese chloride results in increased abundance of Manganese]] results in increased expression of UBR3 mRNA (PMID 39836092)
- [sodium arsenite results in increased abundance of Arsenic] which results in increased expression of UBR3 mRNA (PMID 39836092)
- [sodium arsenite results in increased abundance of Arsenic] which results in decreased expression of UBR4 mRNA (PMID 39836092)
- [sodium arsenite results in increased abundance of Arsenic] which results in decreased expression of UBR5 mRNA (PMID 39836092)
- [sodium arsenite results in increased abundance of Arsenic] which results in decreased expression of UBTD1 mRNA (PMID 39836092)
- [[sodium arsenite results in increased abundance of Arsenic] co-treated with [manganese chloride results in increased abundance of Manganese]] results in decreased expression of UBTD2 mRNA (PMID 39836092)
- [sodium arsenite results in increased abundance of Arsenic] which results in decreased expression of UBTD2 mRNA (PMID 39836092)
- [[sodium arsenite results in increased abundance of Arsenic] co-treated with [manganese chloride results in increased abundance of Manganese]] results in increased expression of UBXN1 mRNA (PMID 39836092)
- [sodium arsenite results in increased abundance of Arsenic] which results in decreased expression of UBXN2A mRNA (PMID 39836092)
- [sodium arsenite results in increased abundance of Arsenic] which results in increased expression of UBXN7 mRNA (PMID 39836092)
- [sodium arsenate results in increased abundance of Arsenic] which results in decreased expression of UCA1 mRNA (PMID 32525701)
- [Copper co-treated with [arsenic trichloride results in increased abundance of Arsenic]] results in increased expression of UCHL1 mRNA (PMID 35809665)
- [sodium arsenate results in increased abundance of Arsenic] which results in increased expression of UCHL1 mRNA (PMID 32525701)
- [[sodium arsenite results in increased abundance of Arsenic] co-treated with [manganese chloride results in increased abundance of Manganese]] results in increased expression of UCHL1 mRNA (PMID 39836092)
- [sodium arsenite results in increased abundance of Arsenic] which results in increased expression of UCHL1 mRNA (PMID 39836092)
- [sodium arsenite results in increased abundance of Arsenic] which results in increased expression of UCHL5 mRNA (PMID 39836092)
- [[sodium arsenite results in increased abundance of Arsenic] co-treated with [manganese chloride results in increased abundance of Manganese]] results in decreased expression of UCK1 mRNA (PMID 39836092)
- [[sodium arsenite results in increased abundance of Arsenic] co-treated with [manganese chloride results in increased abundance of Manganese]] results in increased expression of UFL1 mRNA (PMID 39836092)
- [sodium arsenite results in increased abundance of Arsenic] which results in increased expression of UFL1 mRNA (PMID 39836092)
- [[sodium arsenite results in increased abundance of Arsenic] co-treated with [manganese chloride results in increased abundance of Manganese]] results in increased expression of UFM1 mRNA (PMID 39836092)
- [sodium arsenite results in increased abundance of Arsenic] which results in increased expression of UFM1 mRNA (PMID 39836092)
- [[sodium arsenite results in increased abundance of Arsenic] co-treated with [manganese chloride results in increased abundance of Manganese]] results in decreased expression of UGCG mRNA (PMID 39836092)
- [sodium arsenate results in increased abundance of Arsenic] which results in increased expression of UGT1A6 mRNA (PMID 32525701)
- [sodium arsenite results in increased abundance of Arsenic] which results in decreased expression of UHRF1 mRNA (PMID 39836092)
- [[sodium arsenite results in increased abundance of Arsenic] co-treated with [manganese chloride results in increased abundance of Manganese]] results in increased expression of ULBP3 mRNA (PMID 39836092)
- [sodium arsenite results in increased abundance of Arsenic] which results in increased expression of ULBP3 mRNA (PMID 39836092)
- [[sodium arsenite results in increased abundance of Arsenic] co-treated with [manganese chloride results in increased abundance of Manganese]] results in increased expression of UMPS mRNA (PMID 39836092)
- [sodium arsenite results in increased abundance of Arsenic] which results in decreased expression of UNC50 mRNA (PMID 39836092)
- UNG protein affects the susceptibility to Arsenic (PMID 34998823)
- [[sodium arsenite results in increased abundance of Arsenic] co-treated with [manganese chloride results in increased abundance of Manganese]] results in decreased expression of UNK mRNA (PMID 39836092)
- [[sodium arsenite results in increased abundance of Arsenic] co-treated with [manganese chloride results in increased abundance of Manganese]] results in increased expression of UNKL mRNA (PMID 39836092)
- [sodium arsenite results in increased abundance of Arsenic] which results in increased expression of UNKL mRNA (PMID 39836092)
- [sodium arsenate results in increased abundance of Arsenic] which results in decreased expression of UPK1A mRNA (PMID 32525701)
- [sodium arsenite results in increased abundance of Arsenic] which results in increased expression of UQCR10 mRNA (PMID 39836092)
- [arsenic trichloride results in increased abundance of Arsenic] which results in decreased expression of UQCRC1 mRNA (PMID 35809665)
- [[sodium arsenite results in increased abundance of Arsenic] co-treated with [manganese chloride results in increased abundance of Manganese]] results in decreased expression of UQCRC1 mRNA (PMID 39836092)
- [sodium arsenite results in increased abundance of Arsenic] which results in decreased expression of UQCRC1 mRNA (PMID 39836092)
- [sodium arsenite results in increased abundance of Arsenic] which results in increased expression of UQCRC2 mRNA (PMID 39836092)
- [arsenic trichloride results in increased abundance of Arsenic] which results in decreased expression of UQCRH mRNA (PMID 35809665)
- [Copper co-treated with [arsenic trichloride results in increased abundance of Arsenic]] results in decreased expression of UQCRH mRNA (PMID 35809665)
- [sodium arsenite results in increased abundance of Arsenic] which results in increased expression of UQCRQ mRNA (PMID 39836092)
- [sodium arsenite results in increased abundance of Arsenic] which results in decreased expression of UROD mRNA (PMID 39836092)
- [[sodium arsenite results in increased abundance of Arsenic] co-treated with [manganese chloride results in increased abundance of Manganese]] results in decreased expression of UROS mRNA (PMID 39836092)
- [sodium arsenite results in increased abundance of Arsenic] which results in decreased expression of UROS mRNA (PMID 39836092)
- [[sodium arsenite results in increased abundance of Arsenic] co-treated with [manganese chloride results in increased abundance of Manganese]] results in increased expression of USE1 mRNA (PMID 39836092)
- [[sodium arsenite results in increased abundance of Arsenic] which co-treated with Benzo(a)pyrene] results in increased expression of USP10 protein (PMID 32802178)
- [[sodium arsenite results in increased abundance of Arsenic] co-treated with [manganese chloride results in increased abundance of Manganese]] results in increased expression of USP14 mRNA (PMID 39836092)
- [[sodium arsenite results in increased abundance of Arsenic] which co-treated with Benzo(a)pyrene] results in increased expression of USP18 protein (PMID 32802178)
- [[sodium arsenite results in increased abundance of Arsenic] co-treated with [manganese chloride results in increased abundance of Manganese]] results in decreased expression of USP24 mRNA (PMID 39836092)
- [sodium arsenite results in increased abundance of Arsenic] which results in decreased expression of USP24 mRNA (PMID 39836092)
- [sodium arsenite results in increased abundance of Arsenic] which results in decreased expression of USP25 mRNA (PMID 39836092)
- [[sodium arsenite results in increased abundance of Arsenic] co-treated with [manganese chloride results in increased abundance of Manganese]] results in decreased expression of USP34 mRNA (PMID 39836092)
- [sodium arsenite results in increased abundance of Arsenic] which results in decreased expression of USP34 mRNA (PMID 39836092)
- [sodium arsenate results in increased abundance of Arsenic] which results in increased expression of USP36 mRNA (PMID 32525701)
- [[sodium arsenite results in increased abundance of Arsenic] co-treated with [manganese chloride results in increased abundance of Manganese]] results in increased expression of USP38 mRNA (PMID 39836092)
- [sodium arsenite results in increased abundance of Arsenic] which results in increased expression of USP46 mRNA (PMID 39836092)
- benzyloxycarbonylleucyl-leucyl-leucine aldehyde inhibits the reaction [Sirolimus inhibits the reaction [[[sodium arsenite results in increased abundance of Arsenic] which co-treated with Benzo(a)pyrene] results in increased expression of USP7 protein]] (PMID 32802178)
- benzyloxycarbonylleucyl-leucyl-leucine aldehyde inhibits the reaction [Wortmannin inhibits the reaction [[[sodium arsenite results in increased abundance of Arsenic] which co-treated with Benzo(a)pyrene] results in increased expression of USP7 protein]] (PMID 32802178)
- Sirolimus inhibits the reaction [[[sodium arsenite results in increased abundance of Arsenic] which co-treated with Benzo(a)pyrene] results in increased expression of USP7 protein] (PMID 32802178)
- [[sodium arsenite results in increased abundance of Arsenic] which co-treated with Benzo(a)pyrene] results in increased expression of USP7 protein (PMID 32802178)
- Wortmannin inhibits the reaction [[[sodium arsenite results in increased abundance of Arsenic] which co-treated with Benzo(a)pyrene] results in increased expression of USP7 protein] (PMID 32802178)
- [sodium arsenite results in increased abundance of Arsenic] which results in decreased expression of USP9X mRNA (PMID 39836092)
- [[sodium arsenite results in increased abundance of Arsenic] co-treated with [manganese chloride results in increased abundance of Manganese]] results in increased expression of USPL1 mRNA (PMID 39836092)
- [[sodium arsenite results in increased abundance of Arsenic] co-treated with [manganese chloride results in increased abundance of Manganese]] results in increased expression of UTP11 mRNA (PMID 39836092)
- [sodium arsenite results in increased abundance of Arsenic] which results in increased expression of UTP11 mRNA (PMID 39836092)
- [[sodium arsenite results in increased abundance of Arsenic] co-treated with [manganese chloride results in increased abundance of Manganese]] results in increased expression of UTP14A mRNA (PMID 39836092)
- [sodium arsenite results in increased abundance of Arsenic] which results in increased expression of UTP14A mRNA (PMID 39836092)
- [[sodium arsenite results in increased abundance of Arsenic] co-treated with [manganese chloride results in increased abundance of Manganese]] results in increased expression of UTP15 mRNA (PMID 39836092)
- [sodium arsenite results in increased abundance of Arsenic] which results in increased expression of UTP15 mRNA (PMID 39836092)
- [[sodium arsenite results in increased abundance of Arsenic] co-treated with [manganese chloride results in increased abundance of Manganese]] results in increased expression of UTP20 mRNA (PMID 39836092)
- [sodium arsenite results in increased abundance of Arsenic] which results in increased expression of UTP20 mRNA (PMID 39836092)
- [[sodium arsenite results in increased abundance of Arsenic] co-treated with [manganese chloride results in increased abundance of Manganese]] results in increased expression of UTP25 mRNA (PMID 39836092)
- [[sodium arsenite results in increased abundance of Arsenic] co-treated with [manganese chloride results in increased abundance of Manganese]] results in increased expression of UTP3 mRNA (PMID 39836092)
- [sodium arsenite results in increased abundance of Arsenic] which results in increased expression of UTP3 mRNA (PMID 39836092)
- [[sodium arsenite results in increased abundance of Arsenic] co-treated with [manganese chloride results in increased abundance of Manganese]] results in increased expression of UTP6 mRNA (PMID 39836092)
- [sodium arsenite results in increased abundance of Arsenic] which results in increased expression of UTP6 mRNA (PMID 39836092)
- [[sodium arsenite results in increased abundance of Arsenic] co-treated with [manganese chloride results in increased abundance of Manganese]] results in decreased expression of UTRN mRNA (PMID 39836092)
- [sodium arsenite results in increased abundance of Arsenic] which results in decreased expression of UTRN mRNA (PMID 39836092)
- [[sodium arsenite results in increased abundance of Arsenic] co-treated with [manganese chloride results in increased abundance of Manganese]] results in increased expression of UVRAG mRNA (PMID 39836092)
- [[sodium arsenite results in increased abundance of Arsenic] co-treated with [manganese chloride results in increased abundance of Manganese]] results in decreased expression of VAMP1 mRNA (PMID 39836092)
- [sodium arsenite results in increased abundance of Arsenic] which results in increased expression of VAMP4 mRNA (PMID 39836092)
- [[sodium arsenite results in increased abundance of Arsenic] co-treated with [manganese chloride results in increased abundance of Manganese]] results in increased expression of VANGL2 mRNA (PMID 39836092)
- [sodium arsenite results in increased abundance of Arsenic] which results in increased expression of VANGL2 mRNA (PMID 39836092)
- [Palmitic Acid co-treated with Arsenic] affects the expression of VAPA mRNA (PMID 33736254)
- [[sodium arsenite results in increased abundance of Arsenic] co-treated with [manganese chloride results in increased abundance of Manganese]] results in decreased expression of VAPB mRNA (PMID 39836092)
- [sodium arsenite results in increased abundance of Arsenic] which results in decreased expression of VAPB mRNA (PMID 39836092)
- [[sodium arsenite results in increased abundance of Arsenic] co-treated with [manganese chloride results in increased abundance of Manganese]] results in decreased expression of VASH1 mRNA (PMID 39836092)
- [sodium arsenite results in increased abundance of Arsenic] which results in decreased expression of VASH1 mRNA (PMID 39836092)
- [[sodium arsenite results in increased abundance of Arsenic] co-treated with [manganese chloride results in increased abundance of Manganese]] results in increased expression of VAV1 mRNA (PMID 39836092)
- [sodium arsenate results in increased abundance of Arsenic] which results in decreased expression of VAV3 mRNA (PMID 32525701)
- [sodium arsenite results in increased abundance of Arsenic] which results in increased expression of VAX2 mRNA (PMID 39836092)
- [sodium arsenite results in increased abundance of Arsenic] which results in increased expression of VBP1 mRNA (PMID 39836092)
- [sodium arsenite results in increased abundance of Arsenic] which results in increased expression of VDR mRNA (PMID 36504884, 39836092)
- [Arsenic results in increased abundance of Reactive Oxygen Species] which results in increased expression of VEGFA mRNA (PMID 21687637)
- cucurbitacin I inhibits the reaction [Arsenic results in increased expression of VEGFA protein] (PMID 25559853)
- [[sodium arsenite results in increased abundance of Arsenic] co-treated with [manganese chloride results in increased abundance of Manganese]] results in increased expression of VEGFA mRNA (PMID 39836092)
- [sodium arsenite results in increased abundance of Arsenic] which results in increased expression of VEGFA mRNA (PMID 39836092)
- VEGFA gene SNP affects the susceptibility to [Tobacco Smoke Pollution co-treated with Arsenic] (PMID 23009795)
- [[sodium arsenite results in increased abundance of Arsenic] co-treated with [manganese chloride results in increased abundance of Manganese]] results in increased expression of VEGFB mRNA (PMID 39836092)
- [sodium arsenite results in increased abundance of Arsenic] which results in increased expression of VEGFB mRNA (PMID 39836092)
- [sodium arsenate results in increased abundance of Arsenic] which results in increased expression of VEGFC mRNA (PMID 32525701)
- [[sodium arsenite results in increased abundance of Arsenic] co-treated with [manganese chloride results in increased abundance of Manganese]] results in increased expression of VEGFC mRNA (PMID 39836092)
- [sodium arsenite results in increased abundance of Arsenic] which results in increased expression of VEGFC mRNA (PMID 39836092)
- [[sodium arsenite results in increased abundance of Arsenic] co-treated with [manganese chloride results in increased abundance of Manganese]] results in increased expression of VGLL4 mRNA (PMID 39836092)
- [sodium arsenite results in increased abundance of Arsenic] which results in increased expression of VGLL4 mRNA (PMID 39836092)
- 2,2',4,4'-tetrabromodiphenyl ether promotes the reaction [[sodium arsenite results in increased abundance of Arsenic] which results in increased expression of VIM mRNA] (PMID 39922519)
- 2-(4-morpholinyl)-8-phenyl-4H-1-benzopyran-4-one inhibits the reaction [[sodium arsenite results in increased abundance of Arsenic] which results in increased expression of VIM mRNA] (PMID 39818140)
- 2-(4-morpholinyl)-8-phenyl-4H-1-benzopyran-4-one inhibits the reaction [[sodium arsenite results in increased abundance of Arsenic] which results in increased expression of VIM protein] (PMID 33396024, 39818140)
- [Arsenic co-treated with Estradiol] results in decreased expression of VIM mRNA (PMID 33047385)
- bafilomycin A1 promotes the reaction [[sodium arsenite results in increased abundance of Arsenic] which results in increased expression of VIM protein] (PMID 32645460)
- [Genistein co-treated with Lapatinib] inhibits the reaction [[sodium arsenite results in increased abundance of Arsenic] which results in increased expression of VIM protein] (PMID 33396024)
- Genistein inhibits the reaction [[sodium arsenite results in increased abundance of Arsenic] which results in increased expression of VIM mRNA] (PMID 33396024)
- Genistein inhibits the reaction [[sodium arsenite results in increased abundance of Arsenic] which results in increased expression of VIM protein] (PMID 33396024)
- Lapatinib inhibits the reaction [[sodium arsenite results in increased abundance of Arsenic] which results in increased expression of VIM mRNA] (PMID 33396024)
- Lapatinib inhibits the reaction [[sodium arsenite results in increased abundance of Arsenic] which results in increased expression of VIM protein] (PMID 33396024)
- pyrazolanthrone inhibits the reaction [[sodium arsenite results in increased abundance of Arsenic] which results in increased expression of VIM mRNA] (PMID 33396024)
- pyrazolanthrone inhibits the reaction [[sodium arsenite results in increased abundance of Arsenic] which results in increased expression of VIM protein] (PMID 33396024)
- reparixin inhibits the reaction [[sodium arsenite results in increased abundance of Arsenic] which results in increased expression of VIM protein] (PMID 33396024)
- SB 203580 inhibits the reaction [[sodium arsenite results in increased abundance of Arsenic] which results in increased expression of VIM mRNA] (PMID 33396024)
- SB 203580 inhibits the reaction [[sodium arsenite results in increased abundance of Arsenic] which results in increased expression of VIM protein] (PMID 33396024)
- [Silybin co-treated with Arsenic] results in decreased expression of VIM (PMID 25868784)
- [sodium arsenite co-treated with and results in increased abundance of Arsenic] promotes the reaction [2,2',4,4'-tetrabromodiphenyl ether results in increased expression of VIM mRNA] (PMID 39922519)
- [sodium arsenite results in increased abundance of Arsenic] which results in increased expression of VIM mRNA (PMID 33396024, 39818140, 39922519)
- [sodium arsenite results in increased abundance of Arsenic] which results in increased expression of VIM protein (PMID 32645460, 33396024, 39818140)
- stattic inhibits the reaction [[sodium arsenite results in increased abundance of Arsenic] which results in increased expression of VIM mRNA] (PMID 33396024)
- stattic inhibits the reaction [[sodium arsenite results in increased abundance of Arsenic] which results in increased expression of VIM protein] (PMID 33396024)
- U 0126 inhibits the reaction [[sodium arsenite results in increased abundance of Arsenic] which results in increased expression of VIM mRNA] (PMID 33396024)
- U 0126 inhibits the reaction [[sodium arsenite results in increased abundance of Arsenic] which results in increased expression of VIM protein] (PMID 33396024)
- [sodium arsenite results in increased abundance of Arsenic] which results in increased expression of VIPAS39 mRNA (PMID 39836092)
- [sodium arsenate results in increased abundance of Arsenic] which results in decreased expression of VIPR1 mRNA (PMID 32525701)
- [[sodium arsenite results in increased abundance of Arsenic] co-treated with [manganese chloride results in increased abundance of Manganese]] results in decreased expression of VKORC1 mRNA (PMID 39836092)
- [sodium arsenite results in increased abundance of Arsenic] which results in decreased expression of VKORC1 mRNA (PMID 39836092)
- [[sodium arsenite results in increased abundance of Arsenic] co-treated with [manganese chloride results in increased abundance of Manganese]] results in decreased expression of VLDLR mRNA (PMID 39836092)
- [sodium arsenite results in increased abundance of Arsenic] which results in decreased expression of VLDLR mRNA (PMID 39836092)
- [sodium arsenite results in increased abundance of Arsenic] which results in increased expression of VPS11 mRNA (PMID 39836092)
- [[sodium arsenite results in increased abundance of Arsenic] co-treated with [manganese chloride results in increased abundance of Manganese]] results in decreased expression of VPS13B mRNA (PMID 39836092)
- [sodium arsenite results in increased abundance of Arsenic] which results in decreased expression of VPS13B mRNA (PMID 39836092)
- [sodium arsenite results in increased abundance of Arsenic] which results in decreased expression of VPS13C mRNA (PMID 39836092)
- [[sodium arsenite results in increased abundance of Arsenic] co-treated with [manganese chloride results in increased abundance of Manganese]] results in decreased expression of VPS26B mRNA (PMID 39836092)
- [sodium arsenite results in increased abundance of Arsenic] which results in decreased expression of VPS26B mRNA (PMID 39836092)
- [sodium arsenite results in increased abundance of Arsenic] which results in decreased expression of VPS33B mRNA (PMID 39836092)
- [[sodium arsenite results in increased abundance of Arsenic] co-treated with [manganese chloride results in increased abundance of Manganese]] results in increased expression of VPS37B mRNA (PMID 39836092)
- [sodium arsenate results in increased abundance of Arsenic] which results in increased expression of VPS37D mRNA (PMID 32525701)
- [sodium arsenite results in increased abundance of Arsenic] which results in increased expression of VRK2 mRNA (PMID 39836092)
- [sodium arsenate results in increased abundance of Arsenic] which results in decreased expression of VSIG10L mRNA (PMID 32525701)
- [sodium arsenate results in increased abundance of Arsenic] which results in decreased expression of VSIG8 mRNA (PMID 32525701)
- [sodium arsenate results in increased abundance of Arsenic] which results in decreased expression of VSNL1 mRNA (PMID 32525701)
- [[sodium arsenite results in increased abundance of Arsenic] co-treated with [manganese chloride results in increased abundance of Manganese]] results in decreased expression of VWDE mRNA (PMID 39836092)
- [sodium arsenite results in increased abundance of Arsenic] which results in decreased expression of VWDE mRNA (PMID 39836092)
- [sodium arsenate results in increased abundance of Arsenic] which results in decreased expression of VWF mRNA (PMID 32525701)
- [[sodium arsenite results in increased abundance of Arsenic] co-treated with [manganese chloride results in increased abundance of Manganese]] results in decreased expression of WASF3 mRNA (PMID 39836092)
- [sodium arsenite results in increased abundance of Arsenic] which results in increased expression of WASHC2A mRNA (PMID 39836092)
- [sodium arsenite results in increased abundance of Arsenic] which results in increased expression of WASL mRNA (PMID 39836092)
- [sodium arsenite results in increased abundance of Arsenic] which results in increased expression of WBP11 mRNA (PMID 39836092)
- [[sodium arsenite results in increased abundance of Arsenic] co-treated with [manganese chloride results in increased abundance of Manganese]] results in decreased expression of WBP1L mRNA (PMID 39836092)
- [sodium arsenite results in increased abundance of Arsenic] which results in increased expression of WBP2 mRNA (PMID 39836092)
- [[sodium arsenite results in increased abundance of Arsenic] co-treated with [manganese chloride results in increased abundance of Manganese]] results in decreased expression of WBP4 mRNA (PMID 39836092)
- [sodium arsenite results in increased abundance of Arsenic] which results in decreased expression of WBP4 mRNA (PMID 39836092)
- [[sodium arsenite results in increased abundance of Arsenic] co-treated with [manganese chloride results in increased abundance of Manganese]] results in increased expression of WDCP mRNA (PMID 39836092)
- [sodium arsenite results in increased abundance of Arsenic] which results in decreased expression of WDPCP mRNA (PMID 39836092)
- [[sodium arsenite results in increased abundance of Arsenic] co-treated with [manganese chloride results in increased abundance of Manganese]] results in increased expression of WDR12 mRNA (PMID 39836092)
- [sodium arsenite results in increased abundance of Arsenic] which results in increased expression of WDR12 mRNA (PMID 39836092)
- [sodium arsenite results in increased abundance of Arsenic] which results in decreased expression of WDR17 mRNA (PMID 39836092)
- [[sodium arsenite results in increased abundance of Arsenic] co-treated with [manganese chloride results in increased abundance of Manganese]] results in increased expression of WDR3 mRNA (PMID 39836092)
- [sodium arsenite results in increased abundance of Arsenic] which results in increased expression of WDR3 mRNA (PMID 39836092)
- [[sodium arsenite results in increased abundance of Arsenic] co-treated with [manganese chloride results in increased abundance of Manganese]] results in increased expression of WDR36 mRNA (PMID 39836092)
- [sodium arsenite results in increased abundance of Arsenic] which results in increased expression of WDR36 mRNA (PMID 39836092)
- [[sodium arsenite results in increased abundance of Arsenic] co-treated with [manganese chloride results in increased abundance of Manganese]] results in decreased expression of WDR41 mRNA (PMID 39836092)
- [[sodium arsenite results in increased abundance of Arsenic] co-treated with [manganese chloride results in increased abundance of Manganese]] results in decreased expression of WDR54 mRNA (PMID 39836092)
- [sodium arsenite results in increased abundance of Arsenic] which results in decreased expression of WDR54 mRNA (PMID 39836092)
